Relations of Homo sapiens OLFML3 in Comparative Toxicogenomics Database, through Pathway Commons
This database curates links between chemicals and genes. Its gene-to-gene pairs are inferred by rule, often only because both genes are linked to the same chemical, so the cited papers may not show a direct effect.

OLFML3 has its expression controlled by INS [PMID 28628672]; NOG [PMID 27188386].
OLFML3 is affected by 1,1,1-Trichloro-2-(o-chlorophenyl)-2-(p-chlorophenyl)ethane [PMID 19371625]; 17alpha-ethynylestradiol [PMID 17942748, 18936297]; 17beta-estradiol [PMID 16474171, 19484750, 20660070, 23019147, 36828454]; 2,3,7,8-tetrachlorodibenzodioxine [PMID 21215274, 21632981]; 3-isobutyl-1-methyl-7H-xanthine [PMID 28628672]; Arsenic Trioxide [PMID 20458559, 22521957]; FR900359 [PMID 37730182]; N(alpha)-methyl-L-tryptophan [PMID 31054353]; Resveratrol [PMID 19371625, 23557933]; Vitamin E [PMID 19244175]; aflatoxin M1 [PMID 30928695]; atrazine [PMID 22378314]; belinostat [PMID 26272509, 27188386]; benzo[a]pyrene [PMID 20106945, 21632981, 27901495]; bis(2-ethylhexyl) phthalate [PMID 31163220]; bisphenol A [PMID 16474171, 19371625, 28628672, 29275510, 30951980, 36828454]; bisphenol F [PMID 28628672]; calcitriol [PMID 26485663]; carbamazepine [PMID 25979313]; cyclosporin A [PMID 20106945, 25562108, 27989131]; cytarabine [PMID 21198554]; daidzein [PMID 16963248]; dexamethasone [PMID 28628672]; diethylstilbestrol [PMID 19371625]; dorsomorphin [PMID 27188386].
OLFML3 is affected by doxorubicin [PMID 29803840]; entinostat [PMID 26272509, 27188386]; ethanol [PMID 28986285]; fonofos [PMID 22847954]; genistein [PMID 16474171, 16963248, 19371625, 23019147]; glycitein [PMID 16963248]; indometacin [PMID 28628672]; levonorgestrel [PMID 19074003]; nickel atom [PMID 25583101]; paclitaxel [PMID 19682730]; panobinostat [PMID 26272509, 27188386]; paracetamol [PMID 29067470, 33387578]; parathion [PMID 22847954]; phenobarbital [PMID 19159669]; polychlorobiphenyl [PMID 16474171]; progesterone [PMID 20660070]; quercetin [PMID 21632981]; quinolin-8-ol [PMID 21632981]; rotenone [PMID 29955902]; silicon dioxide [PMID 22300531, 22431001, 29203145]; silver molecular entity [PMID 29703973]; sunitinib [PMID 31533062]; terbufos [PMID 22847954]; testosterone undecanoate [PMID 19074003]; trichostatin A [PMID 24935251, 26272509, 27188386].
OLFML3 is affected by triclosan [PMID 30510588]; urethane [PMID 28818685]; valproic acid [PMID 17292431, 23179753, 23527032, 24383497, 24896083, 25979313 and 5 more]; vorinostat [PMID 26272509, 27188386]; zearalenone [PMID 19371625, 36828454].